Reaction: O3-acetyl-L-serine:pyrazole 1-(2-amino-2-carboxyethyl)transferase
KEGG reaction R03134

Equation:
O-Acetyl-L-serine + Pyrazole <=> 3-(Pyrazol-1-yl)-L-alanine + Acetate

Compounds:
- Acetate (C00033, C2H4O2)
- Pyrazole (C00481, C3H4N2)
- O-Acetyl-L-serine (C00979, C5H9NO4)
- 3-(Pyrazol-1-yl)-L-alanine (C01162, C6H9N3O2)

Substrate-product pairs:
- Acetate / O-Acetyl-L-serine (RC00020)
- Pyrazole / 3-(Pyrazol-1-yl)-L-alanine (RC00164)

Enzymes:
- 4.2.99.15 Transferred to (EC 2.5.1.51)

Cross-references:
- RHEA: 13120
